Pathway: 1,6-anhydro-N-acetylmuramate degradation
Organism: Rippkaea orientalis (strain PCC 8801 / RF-1) (Cyanothece sp. (strain PCC 8801))

Class: Amino-sugar metabolism

Member: Anhydro-N-acetylmuramic acid kinase, gene anmK (PCC8801_2235), UniProt B7K165, EC 2.7.1.170
  1,6-anhydro-N-acetyl-beta-muramate + ATP + H2O = N-acetyl-D-muramate 6-phosphate + ADP + H(+) [RHEA:24952]
  Evidence for the pathway: by sequence model
